MNXR156591: Exchange of L-Pipecolic Acid

Reaction: L-pipecolate [side 1] = L-pipecolate [side 2]
Mass and charge balanced. Transport between compartments.
Compounds:
- L-pipecolate (MNXM684; chebi:61185), C6H11NO2, charge 0, SMILES O=C([O-])[C@@H]1CCCC[NH2+]1

The same reaction in each source database:
- BiGG EX_Lpipecol_e (Exchange of L-Pipecolic Acid): L-pipecolic acid; piperidine-2-carboxylic acid [model boundary] = L-pipecolic acid; piperidine-2-carboxylic acid [extracellular]
- BiGG Lpipecolt (Lipecolic acid transport hypothetical): L-pipecolic acid; piperidine-2-carboxylic acid [cytosol] = L-pipecolic acid; piperidine-2-carboxylic acid [extracellular]
